lei gong teng
Mus musculus, Comparative Toxicogenomics Database, MeSH C041579

Lei gong teng analog results in decreased activity of protein:
- Cat (PMID 26763404)

Lei gong teng analog results in increased activity of protein:
- Gpt (PMID 26763404)

Lei gong teng analog results in decreased expression of protein:
- Il10 (PMID 26763404)

Lei gong teng analog results in decreased expression of mRNA:
- Tgfb1 (PMID 26763404)

Lei gong teng analog results in increased expression of protein:
- Tnf (PMID 26763404)

Interactions in context:
- bifendate inhibits the reaction [lei gong teng analog results in decreased activity of CAT protein] (PMID 26763404)
- geniposide inhibits the reaction [lei gong teng analog results in decreased activity of CAT protein] (PMID 26763404)
- bifendate inhibits the reaction [lei gong teng analog results in increased activity of GPT protein] (PMID 26763404)
- geniposide inhibits the reaction [lei gong teng analog results in increased activity of GPT protein] (PMID 26763404)
- bifendate inhibits the reaction [lei gong teng analog results in decreased expression of IL10 protein] (PMID 26763404)
- geniposide inhibits the reaction [lei gong teng analog results in decreased expression of IL10 protein] (PMID 26763404)
- bifendate inhibits the reaction [lei gong teng analog results in decreased expression of TGFB1 mRNA] (PMID 26763404)
- geniposide inhibits the reaction [lei gong teng analog results in decreased expression of TGFB1 mRNA] (PMID 26763404)
- bifendate inhibits the reaction [lei gong teng analog results in increased expression of TNF protein] (PMID 26763404)
- geniposide inhibits the reaction [lei gong teng analog results in increased expression of TNF protein] (PMID 26763404)

Effects on cell and tissue processes:
- bifendate inhibits the reaction [lei gong teng results in decreased glutathione biosynthetic process], in Liver (PMID 26763404)
- geniposide inhibits the reaction [lei gong teng analog results in decreased glutathione biosynthetic process], in Liver (PMID 26763404)
- lei gong teng analog results in decreased glutathione biosynthetic process, in Liver (PMID 26763404)
- bifendate inhibits the reaction [lei gong teng analog results in decreased glutathione peroxidase activity], in Liver (PMID 26763404)
- geniposide inhibits the reaction [lei gong teng analog results in decreased glutathione peroxidase activity], in Liver (PMID 26763404)
- lei gong teng analog results in decreased glutathione peroxidase activity, in Liver (PMID 26763404)
- bifendate inhibits the reaction [lei gong teng analog results in decreased glutathione transferase activity], in Liver (PMID 26763404)
- geniposide inhibits the reaction [lei gong teng analog results in decreased glutathione transferase activity], in Liver (PMID 26763404)
- lei gong teng analog results in decreased glutathione transferase activity, in Liver (PMID 26763404)
- bifendate inhibits the reaction [lei gong teng analog results in increased lipid catabolic process], in Liver (PMID 26763404)
- geniposide inhibits the reaction [lei gong teng results in increased lipid catabolic process], in Liver (PMID 26763404)
- lei gong teng analog results in increased lipid catabolic process, in Liver (PMID 26763404)
- bifendate inhibits the reaction [lei gong teng analog results in decreased superoxide dismutase activity], in Liver (PMID 26763404)
- geniposide inhibits the reaction [lei gong teng analog results in decreased superoxide dismutase activity], in Liver (PMID 26763404)
- lei gong teng analog results in decreased superoxide dismutase activity, in Liver (PMID 26763404)
